References for The Homotetrameric Transmembrane Zn2+/Co2+:Proton Synthetic Antiporter, Rocker (Rocker) Family (TC 2.B.23)

Joh, N.H., T. Wang, M.P. Bhate, R. Acharya, Y. Wu, M. Grabe, M. Hong, G. Grigoryan, and W.F. DeGrado. (2014). De novo design of a transmembrane Zn²⁺-transporting four-helix bundle. Science 346: 1520-1524.